Deduced signaling pathways regulated by LvMmd2
Molecular mechanisms of Mmd2 gene in regulating growth of the Pacific white shrimp Litopenaeus vannamei. Shuqing Si, et al. Mar Life Sci Technol. 2025 Feb;7(1). PMC11871217, F7

Deduced signaling pathways regulated by LvMmd2. The blue lines indicate that the relationship was demonstrated by other researchers, and the red lines indicate that the relationship was demonstrated in this study

Text mining of the figure suggests these Homo sapiens genes: MMD2, RAF1, PAQR3, BAD, LATS1
